Arylsulfatase I (gene ARSI, UniProt Q5FYB1, HMDBP07459, locus 5q32); also called ASI

Organism: Homo sapiens
EC: 3.1.6.-
Location: Secreted; Endoplasmic reticulum
General function: Involved in catalytic activity
Specific function: Displays arylsulfatase activity at neutral pH, when co- expressed with SUMF1; arylsulfatase activity is measured in the secretion medium of retinal cell line, but no activity is recorded when measured in cell extracts
Domains: Sulfatase (PF00884)

Associated metabolites
Calcium

Gene Ontology
Function: hydrolase activity, acting on ester bonds; catalytic activity; hydrolase activity; sulfuric ester hydrolase activity
Process: metabolic process

References
PMID 14702039, PMID 15489334, PMID 16174644, PMID 16500042, PMID 19262745